Organism: Lactobacillus brevis ATCC 367
Source: RegPrecise 3
Regulator type: RNA regulatory element
Size: 7 genes in 2 operons
Method: comparative genomics reconstruction; positions are relative to the first gene's start codon

Regulated operons:
Operon ykoE-ykoD-ykoC-tenA
  Element: ACATATGACTGGGGT... at -180 (score 58.1)
  ykoE (LVIS_1827): Substrate-specific component YkoE of thiamin-regulated ECF transporter for HydroxyMethylPyrimidine
  ykoD (LVIS_1828): Duplicated ATPase component YkoD of energizing module of thiamin-regulated ECF transporter for HydroxyMethylPyrimidine
  ykoC (LVIS_1829): Transmembrane component YkoC of energizing module of thiamin-regulated ECF transporter for HydroxyMethylPyrimidine
  tenA (LVIS_1830): Thiaminase II (EC 3.5.99.2)
Operon thiM-thiD-thiE
  Element: ACCAAAACACTAGGG... at -334 (score 64.3)
  thiM (LVIS_2099): Hydroxyethylthiazole kinase (EC 2.7.1.50)
  thiD (LVIS_2098): Phosphomethylpyrimidine kinase (EC 2.7.4.7)
  thiE (LVIS_2097): Thiamin-phosphate pyrophosphorylase (EC 2.5.1.3)

Regulon: TPP regulon
Biological process: Thiamine biosynthesis
Effector: Thiamine pyrophosphate
Regulator family: RF00059
Regulog: TPP - Lactobacillaceae
